(Z)-11beta,21-Dihydroxypregna-1,4,17(20)-trien-3-one
KEGG compound C15303

Properties:
Formula: C21H28O3
Exact mass: 328.2038
Mol weight: 328.4452

Cross-references:
PubChem: 17396300
ChEBI: 79805
NIKKAJI: J2.793.755A
